EC 1.14.13.63: 3-hydroxyphenylacetate 6-hydroxylase (BRENDA)
Reaction: 3-hydroxyphenylacetate + NAD(P)H + H+ + O2 = 2,5-dihydroxyphenylacetate + NAD(P)+ + H2O
Class: Oxidoreductases > Acting on paired donors, with incorporation or reduction of molecular oxygen > With NADH or NADPH as one donor, and incorporation of one atom of oxygen into the other donor
Synonyms: 3,4-dihydroxyphenylacetate 6-hydroxylase, 3-Hydroxyphenylacetate 6-monooxygenase, CYP504B, m-Hydroxyphenylacetate 6-hydroxylase, More, Oxygenase, 3-hydroxyphenylacetate 6-mono
KEGG pathways: Microbial metabolism in diverse environments

van Berkel, W.J.H.; van den Tweel, W.J.J. Purification and characterisation of 3-hydroxyphenylacetate 6-hydroxylase: a novel FAD-dependent monooxygenase from a Flavobacterium species (1991), Eur. J. Biochem., 201, 585-591.
Organisms: Flavobacterium sp., Flavobacterium sp. JS-7
Substrates and products: 3,4-dihydroxyphenylacetate + NAD(P)H + O2 + H+ -> 2,4,5-trihydroxyphenylacetate + NAD(P)+ + H2O [Flavobacterium sp., Flavobacterium sp. JS-7]; 3,4-Dihydroxyphenylacetate + NADH + O2 -> 2,4,5-Trihydroxyphenylacetate + NAD+ [Flavobacterium sp., Flavobacterium sp. JS-7]; 3-Hydroxyphenylacetate + NADH + O2 -> 2,5-Dihydroxyphenylacetate + NAD+ (NADPH and NADH are oxidized at a comparable rate) [Flavobacterium sp., Flavobacterium sp. JS-7]; 3-Hydroxyphenylacetate + NADPH + O2 -> 2,5-Dihydroxyphenylacetate + NADP+ (NADPH and NADH are oxidized at a comparable rate) [Flavobacterium sp., Flavobacterium sp. JS-7]; 4-Hydroxyphenylacetate + NADH + O2 -> 2,4-Dihydroxyphenylacetate + NAD+ [Flavobacterium sp.]; in the absence of oxygen the free enzyme is slowly reduced by NADPH or NADH [Flavobacterium sp., Flavobacterium sp. JS-7]
Cofactors: FAD (contains 1 mol non-covalently bound FAD per mol of subunit) [Flavobacterium sp.]
Inhibitors (-): 2-Chloromercuri-4-nitrophenol [Flavobacterium sp.]; 5,5'-dithiobis(2-nitrobenzoate) [Flavobacterium sp.]; Cl- (competitive to the aromatic substrate) [Flavobacterium sp.]; NEM [Flavobacterium sp.]; p-hydroxymercuribenzoate [Flavobacterium sp.]
KM: 0.079 mM for 3-hydroxyphenylacetate [Flavobacterium sp.]; 0.09 mM for 3,4-Dihydroxyphenylacetate [Flavobacterium sp.]; 0.14 mM for NADPH [Flavobacterium sp.]; 0.15 mM for NADH [Flavobacterium sp.]
kcat: 15.6 s-1 for 3,4-Dihydroxyphenylacetate [Flavobacterium sp.]; 22.4 s-1 for 3-hydroxyphenylacetate [Flavobacterium sp.]; 35.8 s-1 for NADPH [Flavobacterium sp.]; 36 s-1 for NADH [Flavobacterium sp.]
Specific activity: 20.1 µmol/min/mg [Flavobacterium sp.]
Source tissue: culture condition:phenylacetic acid-grown cell [Flavobacterium sp.]
Subunits: dimer (2 * 63000, SDS-PAGE) [Flavobacterium sp.]
Molecular weight: 63000 Da (2 * 63000, SDS-PAGE) [Flavobacterium sp.]; 150000-200000 Da (gel filtration) [Flavobacterium sp.]
pH optimum: 8.3-8.9 [Flavobacterium sp.]
pH range: 7.3-8.9 (50% of maximal activity at pH 7.3 and 8.9) [Flavobacterium sp.]
pH stability: 6.5-7 (37°C, stable) [Flavobacterium sp.]; 9 (strong inactivation above) [Flavobacterium sp.]
Stability: 3-hydroxyphenylacetate protects against thermal inactivation [Flavobacterium sp.]
Storage: -70°C, stable for at least 1 month [Flavobacterium sp.]

Van den Tweel, W.J.J.; Smits, J.P.; de Bont, J.A.M. Catabolism of DL-alpha-phenylhydracrylic, phenylacetic and 3- and 4-hydroxyphenylacetic acid via homogentisic acid in a Flavobacterium sp. (1988), Arch. Microbiol., 149, 207-213.
Organisms: Flavobacterium sp.
Natural substrates and products: 3-Hydroxyphenylacetate + NAD(P)H + O2 -> ? (enzyme in the 3-hydroxyphenylacetate catabolism)

Suemori, A.; Nakajima, K.; Kurane, R.; Nakamura, Y. Purification and characterization of o-hydroxyphenylacetate 5-hydroxylase, m-hydroxyphenylacetate 6-hydroxylase and p-hydroxyphenylacetate 1-hydroxylase from Rhodococcus erythropolis (1996), J. Ferment. Bioeng., 81, 133-137.
Organisms: Rhodococcus erythropolis, Rhodococcus erythropolis S1
Protein: highest enzyme activity when grown on 3-hydroxyphenylacetate [Rhodococcus erythropolis, Rhodococcus erythropolis S1]
Natural substrates and products: 3-Hydroxyphenylacetate + NADH + O2 -> 2,5-Dihydroxyphenylacetate + NAD+ (enables growth on 3-hydroxyphenylacetate as sole carbon source) [Rhodococcus erythropolis, Rhodococcus erythropolis S1]
Substrates and products: 2-hydroxyphenoxyacetate + NADH + O2 -> ? (20% of the activity with 3-hydroxyphenylacetate) [Rhodococcus erythropolis, Rhodococcus erythropolis S1]; 3-Hydroxyphenylacetate + NADH + O2 -> 2,5-Dihydroxyphenylacetate + NAD+ [Rhodococcus erythropolis, Rhodococcus erythropolis S1]
Cofactors: FAD [Rhodococcus erythropolis]; no activity with NADPH [Rhodococcus erythropolis]; NADH [Rhodococcus erythropolis]
Specific activity: 2544 µmol/min/mg (purified enzyme, pH 8.0, 30°C) [Rhodococcus erythropolis]
Subunits: monomer (1 * 45000, SDS-PAGE) [Rhodococcus erythropolis]
Molecular weight: 45000 Da (SDS-PAGE) [Rhodococcus erythropolis]; 50000 Da (gel filtration) [Rhodococcus erythropolis]

Ferrer-Sevillano, F.; Fernandez-Canon, J.M. Novel phacB-encoded cytochrome P450 monooxygenase from Aspergillus nidulans with 3-hydroxyphenylacetate 6-hydroxylase and 3,4-dihydroxyphenylacetate 6-hydroxylase activities (2007), Eukaryot. Cell, 6, 514-520.
Organisms: Aspergillus nidulans, Aspergillus nidulans BiA1
Protein: phacB (Q078T0) (gene phacB) [Aspergillus nidulans, Aspergillus nidulans BiA1]
Natural substrates and products: 2-hydroxyphenylacetate + NAD(P)H + O2 -> 2,5-dihydroxyphenylacetate + NAD(P)+ + H2O (low activity, step in the 2,5-dihydroxyphenylacetate, i.e.homogentisic acid, catabolic pathway, overview) [Aspergillus nidulans, Aspergillus nidulans BiA1]; 3,4-dihydroxyphenylacetate + NAD(P)H + O2 -> 2,4,5-trihydroxyphenylacetate + NAD(P)+ + H2O (step in the 2,5-dihydroxyphenylacetate, i.e.homogentisic acid, catabolic pathway, overview; product: the product is a substrate for homogentisate dioxygenase) [Aspergillus nidulans, Aspergillus nidulans BiA1]; 3-hydroxyphenylacetate + NAD(P)H + O2 -> 2,5-dihydroxyphenylacetate + NAD(P)+ + H2O (step in the 2,5-dihydroxyphenylacetate, i.e.homogentisic acid, catabolic pathway, overview; product: the product is a substrate for homogentisate dioxygenase) [Aspergillus nidulans]
Substrates and products: 2-hydroxyphenylacetate + NAD(P)H + O2 -> 2,5-dihydroxyphenylacetate + NAD(P)+ + H2O (low activity) [Aspergillus nidulans, Aspergillus nidulans BiA1]; 3,4-dihydroxyphenylacetate + NAD(P)H + O2 -> 2,4,5-trihydroxyphenylacetate + NAD(P)+ + H2O [Aspergillus nidulans, Aspergillus nidulans BiA1]; 3-hydroxyphenylacetate + NAD(P)H + O2 -> 2,5-dihydroxyphenylacetate + NAD(P)+ + H2O [Aspergillus nidulans, Aspergillus nidulans BiA1]
Cofactors: NADH [Aspergillus nidulans]; NADPH [Aspergillus nidulans]
Metals and ions: Fe2+ (the enzyme is a cytochrome P450 monooxygenase containing a heme iron) [Aspergillus nidulans]
Activators (+): phenylacetate and its hydroxyderivatives strongly induce the enzyme [Aspergillus nidulans]
Source tissue: mycelium [Aspergillus nidulans]
Variants: a phacB-disrupted strain DELTAphacB does not grow on 3-hydroxy-, 4-hydroxy-, or 3,4-dihydroxy-phenylacetate, overview [Aspergillus nidulans]
pH optimum: 7 (assay at) [Aspergillus nidulans]
Temperature optimum: 37 °C (assay at) [Aspergillus nidulans]
Cloning: DNA and amino acid sequence determination and analysis, expression pattern, sequence comparison, expression in a recombinant Aspergillus nidulans strain [Aspergillus nidulans]
Names used: 3,4-dihydroxyphenylacetate 6-hydroxylase [Aspergillus nidulans]; CYP504B [Aspergillus nidulans]; the enzyme is a member of a the CYP450 subfamily [Aspergillus nidulans]

Sartori, D.; Massi, F.P.; Ferranti, L.S.; Fungaro, M.H. Identification of genes differentially expressed between Ochratoxin-producing and non-producing strains of Aspergillus westerdijkiae (2014), Indian J. Microbiol., 54, 41-45 .
Organisms: Aspergillus westerdijkiae, Aspergillus westerdijkiae UEL91
Protein: E2EB14 [Aspergillus westerdijkiae, Aspergillus westerdijkiae UEL91]
Expression: up-regulated (1.8fold higher expression in ochratoxin A producer strain compared to the non-producer strain) [Aspergillus westerdijkiae]